Caption: Model for the roles of GNC and CGA1 in the transcriptional regulation of chloroplast biogenesis. GNC and CGA1 are positive regulators of chloroplast development, growth, and division. The GLK and CRF families of transcription factors also play roles in these processes. Light and cytokinin induce the expression of these transcription factors as indicated. Cytokinin acts through a signaling pathway that involves cytokinin receptors (AHKs), His-containing phosphotransfer proteins (AHPs), and the type B ARR family of transcription factors.
Paper: Functional Characterization of the GATA Transcription Factors GNC and CGA1 Reveals Their Key Role in Chloroplast Development, Growth, and Division in Arabidopsis. Yi-Hsuan Chiang, et al. Plant Physiol. 2012 Sep;160(1):332-348. PMC3440210, F9
Pathway figure: Model for the roles of GNC and CGA1 in the transcriptional regulation of chloroplast biogenesis
